A pathway in Homo sapiens.

Steps of the pathway (the order is not curated; it follows the arrows of the diagram):
1. GABPA:GABPB (GABPB1) complex leads to GABPA:GABPB (GABPB1) complex
2. GABPA:GABPB (GABPB1) complex leads to (SMARCA4, DNMT1, EP300)
3. GABPA:GABPB (GABPB1) complex leads to (ETV6, ZFX, SMAD4, FOXO3)
4. GABPA:GABPB (GABPB1) complex leads to (DNMT3B, DNMT3A, CREBBP)
5. GABPA:GABPB (GABPB1) complex leads to (BCL2, BCL2L1, MCL1 (ADAMTSL4-AS1))
6. GABPA:GABPB (GABPB1) complex inhibits GZMB
7. GABPA:GABPB (GABPB1) complex leads to TERF2
8. GABPA:GABPB (GABPB1) complex leads to ATM
9. GABPA:GABPB (GABPB1) complex leads to PTEN
10. GABPA:GABPB (GABPB1) complex leads to FLT3
11. (SMARCA4, DNMT1, EP300) leads to GABPA:GABPB (GABPB1) complex (dashed line)
12. (SMARCA4, DNMT1, EP300) leads to (ETV6, ZFX, SMAD4, FOXO3) (dashed line)
13. (SMARCA4, DNMT1, EP300) leads to [Chromatin remodeling and epigenetic modifications]
14. (ETV6, ZFX, SMAD4, FOXO3) leads to GABPA:GABPB (GABPB1) complex (dashed line)
15. (ETV6, ZFX, SMAD4, FOXO3) leads to (SMARCA4, DNMT1, EP300) (dashed line)
16. (ETV6, ZFX, SMAD4, FOXO3) leads to [HSC survival]
17. (ETV6, ZFX, SMAD4, FOXO3) leads to [HSC self renewal]
18. (ETV6, ZFX, SMAD4, FOXO3) leads to [HSC quiescence]
19. [Chromatin remodeling and epigenetic modifications] leads to [HSC survival]
20. [Chromatin remodeling and epigenetic modifications] leads to [HSC self renewal]
21. [Chromatin remodeling and epigenetic modifications] leads to [HSC differentiation]
22. (DNMT3B, DNMT3A, CREBBP) leads to [Chromatin remodeling and epigenetic modifications]
23. (BCL2, BCL2L1, MCL1 (ADAMTSL4-AS1)) leads to [HSC survival]
24. GZMB inhibits [HSC survival]
25. TERF2 leads to [HSC aging]
26. ATM leads to [HSC aging]
27. PTEN leads to [HSC quiescence]
28. FLT3 leads to [HSC differentiation]

Gene products (20): SMARCA4, BCL2, DNMT3B, DNMT3A, TERF2, ETV6, DNMT1, ZFX, GZMB, SMAD4, GABPA, PTEN, BCL2L1, FOXO3, GABPB1, FLT3, CREBBP, EP300, ATM, ADAMTSL4-AS1

Pathway name: Hematopoietic stem cell gene regulation by GABP alpha/beta complex
Organism: Homo sapiens. WikiPathways WP3657.
Classified as: hematopoietic stem cell; DNA modification pathway

GABP alpha/beta complex mediates the maintenance of hematopoietic stem cells (HSCs) through control of proteins necessary for epigenetic modification and transcription regulation. The activation of key transcription factors and proteins required for HSC survival, self renewal, quiescence, differentiation, and aging is controlled by the GABP alpha/beta complex. This complex also down-regulates GZMB, protein important for inhibiting HSC survival. This pathway is based on figure 7 from Yu et al.


Proteins on this pathway have targeted assays available via the CPTAC Assay Portal.

Linked pathways: HSC self renewal; HSC differentiation; HSC aging; Chromatin remodeling and epigenetic modifications; HSC survival; HSC quiescence
Diagram labels: Legend; Hypothetical interactions; Physiological effects; GABP complex autoregulation; Key HSC transcription factors
Notes on components:
- [HSC aging]: Identifier Not Found
- GABPB (GABPB1): GABPB Not Specified
- [HSC quiescence]: Identifier Not Found
References:
- Yu S et al. (2011) GABP controls a critical transcription regulatory module that is essential for maintenance and differentiation of hematopoietic stem/progenitor cells. Blood. PMID 21139080